NADH repair

4 reactions in ModelSEED biochemistry, ordered through shared intermediates.

1. NAD(P)H-hydrate epimerase (rxn23155): (6R)-6-beta-hydroxy-1,4,5,6-tetrahydronicotinamide-adenine dinucleotide <=> (6S)-6-beta-Hydroxy-1,4,5,6-tetrahydronicotinamide-adenine dinucleotide. EC 5.1.99.-, 5.1.99.6; dG'0 0.0 +/- 0.0 kcal/mol (eQuilibrator)
2. (6S)-6-Hydroxy-1,4,5,6-tetrahydronicotinamide-adenine-dinucleotide hydro-lyase (ATP-hydrolysing) (rxn00099): ATP + (6S)-6-beta-Hydroxy-1,4,5,6-tetrahydronicotinamide-adenine dinucleotide => NADH + ADP + Phosphate + H+. EC 4.2.1.93
3. RXN-12754.c (rxn23157): (6R)-6-beta-hydroxy-1,4,5,6-tetrahydronicotinamide-adenine dinucleotide => H2O + NADH
4. RXN-12753.c (rxn23156): (6S)-6-beta-Hydroxy-1,4,5,6-tetrahydronicotinamide-adenine dinucleotide => H2O + NADH

Classes: Generation of Precursor Metabolite and Energy